# dynein regulatory complex subunit 10
KEGG ortholog K24839
Symbol: IQCD, DRC10

Genes in model organisms
* Homo sapiens (human): DRC10
